nucleoside-phosphate kinase
Rhea reaction RHEA:24036

Enzyme classification: EC 2.7.4.4, nucleoside-phosphate kinase
Equation: a ribonucleoside 5'-phosphate + ATP = a ribonucleoside 5'-diphosphate + ADP
Left side:
- a ribonucleoside 5'-phosphate [nucleoside 5'-monophosphate(2−)]: CHEBI:58043; formula C5H8O7PR, charge -2; SMILES [1*][C@@H]1O[C@H](COP(=O)([O-])[O-])[C@@H](O)[C@H]1O
- ATP [ATP(4−)]: CHEBI:30616; formula C10H12N5O13P3, charge -4; SMILES Nc1ncnc2c1ncn2[C@@H]1O[C@H](COP(=O)([O-])OP(=O)([O-])OP(=O)([O-])[O-])[C@@H](O)[C@H]1O
Right side:
- a ribonucleoside 5'-diphosphate [nucleoside 5'-diphosphate(3−)]: CHEBI:57930; formula C5H8O10P2R, charge -3; SMILES *[C@@H]1O[C@H](COP(=O)([O-])OP(=O)([O-])[O-])[C@@H](O)[C@H]1O
- ADP [ADP(3−)]: CHEBI:456216; formula C10H12N5O10P2, charge -3; SMILES Nc1ncnc2c1ncn2[C@@H]1O[C@H](COP(=O)([O-])OP(=O)([O-])[O-])[C@@H](O)[C@H]1O
Reaction SMILES (left to right): [1*][C@@H]1O[C@H](COP(=O)([O-])[O-])[C@@H](O)[C@H]1O.NC1=NC=NC2=C1N=CN2[C@@H]1O[C@H](COP(=O)([O-])OP(=O)([O-])OP(=O)([O-])[O-])[C@@H](O)[C@H]1O>>*[C@@H]1O[C@H](COP(=O)([O-])OP(=O)([O-])[O-])[C@@H](O)[C@H]1O.NC1=NC=NC2=C1N=CN2[C@@H]1O[C@H](COP(=O)([O-])OP(=O)([O-])[O-])[C@@H](O)[C@H]1O
Status: approved, chemically balanced.
Gene Ontology function: GO:0050145 nucleoside monophosphate kinase activity
Cross-references: MetaCyc NUCLEOSIDE-PHOSPHATE-KINASE-RXN; KEGG R00334
General form of 4 reaction(s):
- CMP + ATP = CDP + ADP (RHEA:11600)
- AMP + ATP = 2 ADP (RHEA:12973)
- GMP + ATP = GDP + ADP (RHEA:20780)
- UMP + ATP = UDP + ADP (RHEA:24400)

Enzymes curated in Swiss-Prot (16 proteins, 10 organisms):
- Gallus gallus (Chicken): AK1, Adenylate kinase isoenzyme 1 (P05081; experimental; PMID:1958702, PMID:2161682, PMID:2542324, PMID:8431472)
- Homo sapiens (Human): AK1, Adenylate kinase isoenzyme 1 (P00568; experimental; PMID:23416111); AK4, Adenylate kinase 4, mitochondrial (P27144; experimental; PMID:19766732); AK9, Adenylate kinase 9 (Q5TCS8; experimental; PMID:23416111)
- Sus scrofa (Pig): AK1, Adenylate kinase isoenzyme 1 (P00571; experimental; PMID:2551297)
- Bos taurus (Bovine): AK1, Adenylate kinase isoenzyme 1 (P00570; by similarity); AK4, Adenylate kinase 4, mitochondrial (Q0VCP1; by similarity)
- Cyprinus carpio (Common carp): ak1, Adenylate kinase isoenzyme 1 (P12115; by similarity)
- Mesocricetus auratus (Golden hamster): Ak1, Adenylate kinase isoenzyme 1 (P86195; by similarity)
- Mus musculus (Mouse): Ak9, Adenylate kinase 9 (G3UYQ4; by similarity); Ak1, Adenylate kinase isoenzyme 1 (Q9R0Y5; by similarity); Ak4, Adenylate kinase 4, mitochondrial (Q9WUR9; by similarity)
- Oryctolagus cuniculus (Rabbit): AK1, Adenylate kinase isoenzyme 1 (P00569; by similarity)
- Pongo abelii (Sumatran orangutan) (Pongo pygmaeus abelii): AK4, Adenylate kinase 4, mitochondrial (Q5R421; by similarity)
- Rattus norvegicus (Rat): Ak1, Adenylate kinase isoenzyme 1 (P39069; by similarity); Ak4, Adenylate kinase 4, mitochondrial (Q9WUS0; by similarity)

Literature: PMID:23416111
